Reaction: Isoliquiritigenin <-> Liquiritigenin (SABIO-RK)
Pathways: Biosynthesis of secondary metabolites; Flavonoid biosynthesis; Metabolic pathways
KEGG Reaction: R06556
MetaNetX Reaction: MNXR110347
MetaCyc Reaction: RXN-3221

Medicago sativa: enzyme. Source: Reaction mechanism of chalcone isomerase. pH dependence, diffusion control, and product binding differences (PMID 11698411).
  - Isoliquiritigenin => Liquiritigenin
Medicago sativa: chalcone isomerase (EC 5.5.1.6), CHI1 (P28012). Source: Structure and mechanism of the evolutionarily unique plant enzyme chalcone isomerase (PMID 10966651).
  - Isoliquiritigenin => Liquiritigenin; rate law Michaelis-Menten; recombinant; pH 7.5, 25 °C; kcat 73.07 s^-1, kcat/Km(Isoliquiritigenin) 4.65e+06 M^-1 s^-1, concentration(Isoliquiritigenin) 2e-06 to 5e-05 M, Km(Isoliquiritigenin) 1.57e-05 M
  - Isoliquiritigenin => Liquiritigenin
Medicago sativa: chalcone isomerase (EC 5.5.1.6), CHI1 (P28012). Source: Reaction mechanism of chalcone isomerase. pH dependence, diffusion control, and product binding differences (PMID 11698411).
  - Isoliquiritigenin => Liquiritigenin; rate law Michaelis-Menten; recombinant; pH 7.5, 25 °C; concentration(Isoliquiritigenin) 2e-06 to 5e-05 M, Km(Isoliquiritigenin) 8.4e-06 ± 2e-06 M, kcat/Km(Liquiritigenin) 4.46e+06 M^-1 s^-1, kcat 37.5 ± 2.75 s^-1
Medicago sativa: chalcone isomerase (EC 5.5.1.6), CHI1 (P28012). Source: Role of hydrogen bonds in the reaction mechanism of chalcone isomerase (PMID 11955065).
  - Isoliquiritigenin => Liquiritigenin
  values for mutant T48S, pH 7.5, 25.0 °C: Km(Isoliquiritigenin) 2.13e-05 M, kcat(Isoliquiritigenin) 13.83 s^-1, kcat/Km(Isoliquiritigenin) 6.5e+05 M^-1 s^-1
  values for mutant T48A, pH 7.5, 25.0 °C: Km(Isoliquiritigenin) 1.89e-05 M, kcat(Isoliquiritigenin) 0.02417 s^-1, kcat/Km(Isoliquiritigenin) 1280 M^-1 s^-1
  values for mutant Y106F, pH 7.5, 25.0 °C: Km(Isoliquiritigenin) 1.24e-05 M, kcat(Isoliquiritigenin) 1.253 s^-1, kcat/Km(Isoliquiritigenin) 1.01e+05 M^-1 s^-1
  values for mutant N113A, pH 7.5, 25.0 °C: Km(Isoliquiritigenin) 2.43e-05 M, kcat(Isoliquiritigenin) 5.067 s^-1, kcat/Km(Isoliquiritigenin) 2.09e+05 M^-1 s^-1
  values for mutant T190A, pH 7.5, 25.0 °C: Km(Isoliquiritigenin) 1.98e-05 M, kcat(Isoliquiritigenin) 6.317 s^-1, kcat/Km(Isoliquiritigenin) 3.19e+05 M^-1 s^-1